CTP biosynthesis via salvage pathway in Drosophila melanogaster (Fruit fly)

Class: Pyrimidine metabolism

Sub-pathway: CTP from cytidine
Step 1 of 3: Uridine-cytidine kinase, gene Uck, UniProt Q9VC99, EC 2.7.1.48
  uridine + ATP = UMP + ADP + H(+) [RHEA:16825]
  cytidine + ATP = CMP + ADP + H(+) [RHEA:24674]
  Function: (Microbial infection) Required for optimal replication of E.chaffeensis in the immune tissues, hemocytes, and fat body.
